# CBP3-CBP6 complex
Organism: Saccharomyces cerevisiae S288C
Complex Portal accession: CPX-384

Role in both the efficient synthesis of cytochrome b and protection of the newly synthesized protein from proteolysis. Associates with mitochondrial ribosomes at the polypeptide tunnel exit and is necessary for efficient translation of cytochrome b transcript. Also interacts directly with newly synthesized cytochrome b in an assembly intermediate that is not ribosome bound and coordinates cytochrome b synthesis with mitochondrial electron transport complex III (CPX-567) assembly.

Gene Ontology: mitochondrion (GO:0005739); Cbp3p-Cbp6 complex (GO:0061671); mitochondrial respiratory chain complex III assembly (GO:0034551); mitochondrial ribosome binding (GO:0097177); protein stabilization (GO:0050821)

Components:
CBP6 (Cytochrome B pre-mRNA-processing protein 6, UniProt P07253)
CBP3 (Protein CBP3, mitochondrial, UniProt P21560)

Evidence: physical interaction evidence used in manual assertion (ECO:0000353); intact:EBI-11665494
References: PMID 23007649